Relations of Homo sapiens LINC00301 in Comparative Toxicogenomics Database, through Pathway Commons

LINC00301 is affected by aflatoxin B1 [PMID 27153756]; benzo[a]pyrene [PMID 27901495]; perfluorohexanesulfonic acid [PMID 25812627]; perfluorooctane-1-sulfonic acid [PMID 25812627]; rotenone [PMID 29955902].